STXBP3: pathway-derived functional interactions
Reactome functional interaction network. Organism: Homo sapiens.

STXBP3 is acted on by [catalysis] PRKCA, PRKCB, PRKCG.
STXBP3 is functionally linked, without direction, to [same complex] STX4.
STXBP3 is functionally linked, without direction, to [shared input] ASPSCR1, SLC2A4, SNAP23, VAMP2.